allicin
Rattus norvegicus, Comparative Toxicogenomics Database, MeSH C006452

Allicin results in increased expression of mRNA:
- Il1b (PMID 25729217)

Allicin results in increased activity of protein:
- Trpa1 (PMID 17684094)

Interactions in context:
- [allicin co-treated with Mesalamine] inhibits the reaction [Trinitrobenzenesulfonic Acid results in increased expression of IL1B mRNA] (PMID 25729217)
- [allicin co-treated with Mesalamine] inhibits the reaction [Trinitrobenzenesulfonic Acid results in increased expression of IL1B protein] (PMID 25729217)
- [allicin co-treated with Sulfasalazine] inhibits the reaction [Trinitrobenzenesulfonic Acid results in increased expression of IL1B mRNA] (PMID 25729217)
- [allicin co-treated with Sulfasalazine] inhibits the reaction [Trinitrobenzenesulfonic Acid results in increased expression of IL1B protein] (PMID 25729217)
- allicin inhibits the reaction [Trinitrobenzenesulfonic Acid results in increased expression of IL1B mRNA] (PMID 25729217)
- allicin inhibits the reaction [Trinitrobenzenesulfonic Acid results in increased expression of IL1B protein] (PMID 25729217)
- [allicin co-treated with Mesalamine] inhibits the reaction [Trinitrobenzenesulfonic Acid results in decreased secretion of IL4 protein] (PMID 25729217)
- allicin inhibits the reaction [Cyclosporine results in increased activity of MPO protein] (PMID 27596067)
- [allicin co-treated with Mesalamine] inhibits the reaction [Trinitrobenzenesulfonic Acid results in increased expression of TNF protein] (PMID 25729217)
- [allicin co-treated with Sulfasalazine] inhibits the reaction [Trinitrobenzenesulfonic Acid results in increased expression of TNF protein] (PMID 25729217)
- allicin inhibits the reaction [Cyclosporine results in increased expression of TNF protein] (PMID 27596067)
- allicin inhibits the reaction [Trinitrobenzenesulfonic Acid results in increased expression of TNF protein] (PMID 25729217)
- allicin binds to and results in increased activity of TRPA1 protein (PMID 20086034)
- [allicin binds to and results in increased activity of TRPA1 protein] which results in increased transport of Calcium (PMID 20086034)

Effects on cell and tissue processes:
- allicin inhibits the reaction [[Cyclosporine affects creatinine metabolic process] which results in increased abundance of Creatinine], in Serum (PMID 27596067)
- allicin inhibits the reaction [[Cyclosporine affects glutathione metabolic process] which results in decreased abundance of Glutathione], in Kidney (PMID 27596067)
- allicin inhibits the reaction [Cyclosporine results in increased lactate dehydrogenase activity], in Serum (PMID 27596067)
- allicin inhibits the reaction [[Cyclosporine affects membrane lipid catabolic process] which results in increased abundance of Malondialdehyde], in Kidney (PMID 27596067)
- allicin inhibits the reaction [Cyclosporine results in increased negative regulation of superoxide dismutase activity], in Kidney (PMID 27596067)
- allicin inhibits the reaction [[Cyclosporine affects nitric oxide metabolic process] which results in decreased abundance of Nitric Oxide], in Kidney (PMID 27596067)
- allicin inhibits the reaction [Cyclosporine affects urinary bladder smooth muscle contraction], in Urinary Bladder (PMID 27596067)
